Text mining of the figure suggests these Homo sapiens genes: MTOR, MDM2, CD19, LYN, CD79B, CD79A, SYK, NF1, BCR, BTK, BLNK, GRB2, PLCG2

Caption: BCR signaling, RAS-MAPK pathway and RAS-MAPK inhibitors. Upon B cell receptor (BCR) antigen binding, LYN (or other SRC kinases) phosphorylates the ITAM domain in the signal transduction subunits CD79A/B. This event promotes the recruitment and activation of spleen tyrosine kinase (SYK), phosphorylation of BLNK and formation of the signalosome. SYK activation of proteins in the signalosome, namely Bruton’s tyrosine kinase (BTK), phospholipase Cγ2 (PLCγ2), VAV and the growth factor receptor bound protein 2 (GRB2), eventually results in the activation of the nuclear factor of activated T cells (NFAT), the nuclear factor κ B (NFκB) and the RAS-MAPK signaling pathways. LYN phosphorylation of the co-receptor CD19 activates phosphatidylinositol 3 kinase (PI3K) and its downstream targets including AKT, FOXO and BTK. RAS activation downstream both PLCγ2/PKCβ/RASGRP and GRB2/SOS, promotes the recruitment, dimerization and phosphorylation of RAF, which phosphorylates MEK, which in turn phosphorylates ERK. Activated ERK phosphorylates hundreds of targets in the cytoplasm and nucleus. Active RAS further promotes PI3K signaling through binding to the p110 catalytic subunit and enhancing of its catalytic activity. The main RAS/RAF/MEK/ERK small-molecules inhibitors used to counteract RAS-MAPK signaling in B cell lymphoproliferative disorders are listed next to their main targets. ITAM, immunoreceptor tyrosine-based activation motif; PIP2, phosphatidylinositol-4,5-bisphosphate; PIP3, phosphatidylinositol-3,4,5-triphosphate; IP3, inositol-1, 4,5-triposphate; DAG, diacylglycerol; CBM, CARMA1-BCL10-MALT1; GDP, guanosine diphosphate; GTP, guanosine triphosphate.
Paper: KRAS and RAS-MAPK Pathway Deregulation in Mature B Cell Lymphoproliferative Disorders. Elena Vendramini, et al. Cancers (Basel). 2022 Feb;14(3):666. PMC8833570, F1
Pathway figure: KRAS and RAS-MAPK Pathway Deregulation in Mature B Cell Lymphoproliferative Disorders
